Organism: Mus musculus
Source: miRTarBase
Content: experimentally tested microRNA to target interactions; genes are those of the organism named

Weak evidence from HITS-CLIP聽, PMID 24038734 (1):
Txlna

microRNA: hsa-miR-3928-5p
